Pathway figure: Mechanistic pathway
Paper: Recent advances on the transition-metal-catalyzed synthesis of imidazopyridines: an updated coverage. Gagandeep Kour Reen, et al. Beilstein J Org Chem. 2019;15:1612-1704. PMC6664406, S70
